Causal activity model. Organism: Mus musculus.

1. fumarate hydratase activity, enabled by Fh1 [mutant phenotype: PMID 20660115]
   occurs in: mitochondrial matrix [PMID 5496232]
   part of: tricarboxylic acid cycle [PMID 22405071]
   primary output: (S)-malate(2-); (S)-malate(2-)

2. oxaloacetate decarboxylase activity, enabled by Fahd1 [mutant phenotype: PMID 25575590]
   occurs in: mitochondrial matrix [PMID 21878618]
   part of: metabolic process [PMID 25575590]
   primary input: oxaloacetate(2-)
   primary output: pyruvate

3. malate dehydrogenase (decarboxylating) (NAD+) activity, enabled by Me2 [direct assay: PMID 19691144, PMID 6725250]
   occurs in: mitochondrial matrix [PMID 6725250]
   part of: metabolic process [PMID 19691144]
   primary input: (S)-malate(2-)
   primary output: pyruvate

4. malate dehydrogenase (decarboxylating) (NADP+) activity, enabled by Me3 [direct assay: PMID 25711]
   occurs in: mitochondrial matrix [PMID 25711]
   part of: metabolic process [PMID 25711]
   primary input: (S)-malate(2-)
   primary output: pyruvate

Gene products: Fahd1, Fh1, Me2, Me3

Model: pyruvate metabolic process 1 (Mouse)
From intermediates of the TCA cycle